# 1-O-alkyl-2-acyl-glycero-3-phosphocholine

SwissLipids class SLM:000001144.
Abbreviation: PC(O-)
Synonyms: Phosphatidylcholine(O-)
Parent class: Monoalkylmonoacylglycero-3-phosphocholine
Formula: C9H18NO7PR2
SMILES: C[N+](C)(C)CCOP([O-])(=O)OCC(CO[*])OC([*])=O
ChEBI: CHEBI:78186
Subclasses: 1-O-alkyl-2-acyl-sn-glycero-3-phosphocholine
Lipid structures in the class: 1024